MNXR116566: RXN-10884.c

Reaction: diphosphate + H(+) + AMP + N-(4-aminobenzoyl)-L-glutamate = ATP + 4-aminobenzoate + L-glutamate
Mass and charge balanced.
Compounds:
- diphosphate (MNXM11; chebi:33019), HO7P2, charge -3, SMILES [H]OP(=O)([O-])OP(=O)([O-])[O-]
- H(+) (MNXM1; mnx:PROTON), H, charge 1, SMILES [H+]
- AMP (MNXM728294; chebi:456215), C10H12N5O7P, charge -2, SMILES NC1=NC=NC2=C1N=CN2[C@@H]1O[C@H](COP(=O)([O-])[O-])[C@@H](O)[C@H]1O
- N-(4-aminobenzoyl)-L-glutamate (MNXM7553; chebi:60903), C12H12N2O5, charge -2, SMILES NC1=CC=C(C(=O)N[C@@H](CCC(=O)[O-])C(=O)[O-])C=C1
- ATP (MNXM3; chebi:30616), C10H12N5O13P3, charge -4, SMILES NC1=NC=NC2=C1N=CN2[C@@H]1O[C@H](COP(=O)([O-])OP(=O)([O-])OP(=O)([O-])[O-])[C@@H](O)[C@H]1O
- 4-aminobenzoate (MNXM421; chebi:17836), C7H6NO2, charge -1, SMILES NC1=CC=C(C(=O)[O-])C=C1
- L-glutamate (MNXM741173; chebi:29985), C5H8NO4, charge -1, SMILES [NH3+][C@@H](CCC(=O)[O-])C(=O)[O-]
EC numbers: 6.3; 6.3.-.-

The same reaction in each source database:
- MetaCyc RXN-10884: 4-aminobenzoate + L-glutamate + ATP => H+ + N-(4-aminobenzoyl)-L-glutamate + AMP + diphosphate
- ModelSEED rxn21191 (RXN-10884.c): ATP + L-Glutamate + ABEE = PPi + AMP + 2 H+ + 4-aminobenzoyl-glutamate
